N-Acetoxyarylamine (cpd01753) in ModelSEED biochemistry

formula C8H9NO2, charge 0, mass 151.0

KEGG C16684

Formed in:
- Acetyl-CoA + N-Hydroxyarylamine <=> CoA + N-Acetoxyarylamine (rxn02825, EC 2.3.1.118)
- Acetyl-CoA + N-Hydroxyarylamine <=> CoA + N-Acetoxyarylamine (rxn39896)